MNXR192148: L-Hyoscyamine,2-oxoglytarate:oxygen oxidoreductase ((6S)-hydroxylating)

Reaction: (6S)-hydroxyhyoscyamine + CO2 + succinate = 2-oxoglutarate + L-hyoscyamine + O2
Mass and charge balanced.
Compounds:
- (6S)-hydroxyhyoscyamine (MNXM1106051; metacycM:CPD-2202), C17H24NO4, charge 1, SMILES C[NH+]1[C@H]2C[C@H](OC(=O)[C@H](CO)C3=CC=CC=C3)C[C@@H]1[C@@H](O)C2
- CO2 (MNXM13; chebi:16526), CO2, charge 0, SMILES O=C=O
- succinate (MNXM25; chebi:30031), C4H4O4, charge -2, SMILES O=C([O-])CCC(=O)[O-]
- 2-oxoglutarate (MNXM1368744; chebi:16810), C5H4O5, charge -2, SMILES O=C([O-])CCC(=O)C(=O)[O-]
- L-hyoscyamine (MNXM2759; chebi:58164), C17H24NO3, charge 1, SMILES C[NH+]1[C@@H]2CC[C@H]1C[C@@H](OC(=O)[C@H](CO)C1=CC=CC=C1)C2
- O2 (MNXM735438; chebi:15379), O2, charge 0, SMILES O=O
EC numbers: 1.14.11.11 (hyoscyamine (6S)-dioxygenase)

The same reaction in each source database:
- MetaCyc HYOSCYAMINE-6-DIOXYGENASE-RXN: (S)-atropine + 2-oxoglutarate + dioxygen => (6S)-hydroxyhyoscyamine + succinate + CO2
- Rhea 12629: L-hyoscyamine + 2-oxoglutarate + O2 = (6S)-6-hydroxyhyoscyamine + succinate + CO2
- SABIO-RK 8992: O2 + 2-Oxoglutarate + L-Hyoscyamine = CO2 + Succinate + (6S)-Hydroxyhyoscyamine
- ModelSEED rxn02702 (L-Hyoscyamine,2-oxoglytarate:oxygen oxidoreductase ((6S)-hydroxylating); ((6S)-hydroxylating); L-Hyoscyamine,2-oxoglytarate:oxygen oxidoreductase; L-hyoscyamine,2-oxoglutarate:oxygen oxidoreductase ((6S)-hydroxylating); R03812; hyoscyamine (6S)-dioxygenase; hyoscyamine 6-hydroxylase; hyoscyamine 6beta-dioxygenase; hyoscyamine 6beta-hydroxylase): O2 + 2-Oxoglutarate + Daturine = CO2 + Succinate + (6S)-Hydroxyhyoscyamine
